Inner nuclear layers
Organism: Homo sapiens
Source: UniProt tissue, tissue

Members (6):
1. NYX, RS1, SAMD11, SLC24A1, SLCO1A2, ZNF513